Regulon: AgaR regulon
Organism: Vibrio angustum S14
Source: RegPrecise 3
Regulator type: Transcription factor
Regulation mode: repressor
Size: 9 genes in 1 operons
Method: comparative genomics reconstruction; positions are relative to the first gene's start codon
Biological process: N-acetylgalactosamine utilization
Effector: N-acetylgalactosamine-6-phosphate; Galactosamine-6-phosphate
Regulator family: DeoR
Regulator locus tag: VAS14_15564
Regulog: AgaR - Vibrionales

Regulated operons:
Operon agaR-agaZ-agaS-agaV-agaW-agaE-agaF-agaA-agaY
  Sites: GAAAGA-(16)-CGAAAG at -146 (score 7.6); GAAACA-(15)-TGAAAT at -49 (score 7.3)
  agaR (VAS14_15564): Transcriptional repressor of N-acetylgalactosamine utilization, DeoR family
  agaZ (VAS14_15569): Tagatose-6-phosphate kinase (EC 2.7.1.144)
  agaS (VAS14_15574): Galactosamine-6-phosphate isomerase (EC 5.3.1.-)
  agaV (VAS14_15579): PTS system, N-acetylgalactosamine-specific IIB component (EC 2.7.1.69)
  agaW (VAS14_15584): PTS system, N-acetylgalactosamine-specific IIC component (EC 2.7.1.69)
  agaE (VAS14_15589): PTS system, N-acetylgalactosamine-specific IID component (EC 2.7.1.69)
  agaF (VAS14_15594): PTS system, N-acetylgalactosamine- and galactosamine-specific IIA component (EC 2.7.1.69)
  agaA (VAS14_15599): N-acetylgalactosamine-6-phosphate deacetylase (EC 3.5.1.25)
  agaY (VAS14_15604): Tagatose-1,6-bisphosphate aldolase AgaY (EC 4.1.2.-)
